Evolution of a biochemical model of steady‐state photosynthesis
Evolution of a biochemical model of steady‐state photosynthesis. Xinyou Yin, et al. Plant Cell Environ. 2021 Sep;44(9):2811-2837. PMC8453732, F3

Stoichiometries of electron (red) and ATP (orange) requirements for the Calvin–Benson–Bassham (CBB) cycle, and for the photorespiratory pathway where there are fractions of glycolate carbon that exits in the form of either glycine (α G), or CH2‐THF (α T), or serine (α S). The RuBP oxygenation to RuBP carboxylation ratio is denoted as ϕ. All these fluxes, also including carbon (in black) and nitrogen (in blue), are scaled in relation to the rate of RuBP carboxylation. The difference between CO2 taken up by carboxylation and CO2 released from photorespiration, shown in light grey boxes, equals the sum of individual sinks for assimilated carbon indicated by double‐bordered grey boxes (redrawn with permission from Busch, ). The amount of NO3− entering the leaf via de novo nitrogen assimilation equals the total flux of nitrogen leaving the pathway in the form of glycine and serine (α G + 2/3α S)ϕ. The stoichiometric coefficients for nitrogen assimilation are formulated from the understanding that (i) one mol nitrogen assimilation from nitrate (NO3−) into glutamate requires 10 mol electrons, including one mol NADH (equivalent to two electrons) for reducing NO3− to nitrite (NO2−), six electrons in the form of reduced ferredoxin for reducing NO2− to ammonia (NH4+), and two electrons again in the form of reduced ferredoxin for the glutamate synthesis from glutamine, and (ii) the formation step of one mol glutamine from NH4+ and glutamate also requires one mol ATP, which is the only ATP required for the whole process of NO3− reduction (Noctor & Foyer, ). Note that NADH released from the glycine decarboxylation in the mitochondrion, NADH used for transforming hydroxypyruvate into glycerate in the peroxisome, and NADH used for reducing NO3− to NO2− in the cytosol are all shown in the electron equivalents. Abbreviations: 2‐OG, 2‐oxoglutarate; 3‐PGA, 3‐phosphoglycerate; CH2‐THF, 5,10‐methylene‐tetrahydrofolate; Gln, glutamine; Glu, glutamate; PGly, phosphoglycolate; RuBP, ribulose 1,5‐bisphosphate; THF, tetrahydrofolate [Colour figure can be viewed at wileyonlinelibrary.com]
